Lgi1: innate immunity interactions
Curated in InnateDB. Organism: Mus musculus.

Adam11 physically associates with Lgi1 (physical association). enzyme linked immunosorbent assay, brain, PMID 18974846
Adam22 physically associates with Lgi1 (physical association). coimmunoprecipitation, brain, PMID 18974846
Adam23 physically associates with Lgi1 (physical association). enzyme linked immunosorbent assay, brain, PMID 18974846